Pathway figure: Ethylene biosynthetic pathway and 1-aminocyclopropane 1-carboxylic acid (ACC) conjugation
Paper: 1-Aminocyclopropane 1-Carboxylic Acid and Its Emerging Role as an Ethylene-Independent Growth Regulator. Joanna K. Polko, et al. Front Plant Sci. 2019;10:1602. PMC6915048, F1

Caption: Ethylene biosynthetic pathway and 1-aminocyclopropane 1-carboxylic acid (ACC) conjugation. S-adenosyl-L-methionine (SAM) synthase converts methionine to SAM, which is subsequently converted to ACC and 5’-methylthioadenosine (MTA) by ACC synthase (ACS). MTA is recycled back to the Yang cycle to recover methionine, and ACC is oxidized to ethylene by ACC oxidase (ACO). The hormonal inputs that regulate ACS and ACO expression as well as ACS stability are depicted in blue. ACC has been shown to be converted to three derivates: 1-malonyl-ACC (MACC) by the ACC-N-malonyl transferase, γ-glutamyl-ACC by a glutamyl-transferase, and jasmonyl-ACC (JA-ACC) by jasmonic acid resistance1 (JAR1). The asterisks mark carbons that give rise to ethylene.
